# Ehlers-Danlos syndrome vascular type
KEGG disease H02242
Also called: Ehlers-Danlos syndrome type IV
Category: Congenital malformation

Ehlers-Danlos syndrome vascular type (EDSVASC) is an autosomal dominant life-threatening connective tissue disorder. EDSVASC causes severe fragility of connective tissues with arterial and gastrointestinal rupture. Patients typically harbor a heterozygous mutation in the COL3A1 gene, encoding type III collagen, with the rare exception of specific mutations in COL1A1.

Genes
* (EDSVASC) COL3A1 (collagen type III alpha 1 chain)

Pathways
* Cytoskeleton in muscle cells (hsa04820)
* Relaxin signaling pathway (hsa04926)
* Platelet activation (hsa04611)

Networks
* Cytoskeleton in muscle cells (nt06539)

Parent group
* Ehlers-Danlos syndrome

Classification
* Human diseases in ICD-11 classification > 20 Developmental anomalies > Multiple developmental anomalies or syndromes > LD28  Syndromes with connective tissue involvement as a major feature
* Pathway-based classification of diseases > Cellular process > nt06539  Cytoskeleton in muscle cells

Comment
* The rare specific heterozygous mutations in COL1A1 are c.934C>T, p. Arg312Cys; c.1720C>T, p.Arg574Cys; and c.3277C>T, p.Arg1093Cys.

Cross-references
* ICD-11: LD28.1Y
* MeSH: D000094623
* OMIM: 130050

References
* Malfait F et al. The 2017 international classification of the Ehlers-Danlos syndromes. Am J Med Genet C Semin Med Genet 175:8-26 (2017) doi:10.1002/ajmg.c.31552
* Germain DP and Herrera-Guzman Y. Vascular Ehlers-Danlos syndrome. Ann Genet 47:1-9 (2004) doi:10.1016/j.anngen.2003.07.002
* Gilchrist D et al. Large kindred with Ehlers-Danlos syndrome type IV due to a point mutation (G571S) in the COL3A1 gene of type III procollagen: low risk of pregnancy complications and unexpected longevity in some affected relatives. PMID:10051163 [COL3A1]
